Pathway figure: Molecular and Clinical Features of Hepatocellular Carcinoma in Patients with HBV-HDV Infection
Paper: Molecular and Clinical Features of Hepatocellular Carcinoma in Patients with HBV-HDV Infection. Federico Costante, et al. J Hepatocell Carcinoma. 2023;10:713-724. PMC10148646, F1
Candidate Homo sapiens genes, from OCR of the figure and alias matching: NDUFA13, CTNNB1, ELK1, SRF, GSTP1, NOX4, DNMT3B

Caption: Molecular interactions and oncogenic mechanisms occurring in the HCC microenvironment associated with chronic HBV-HDV infection. Both immune cell impairment and stimulation of pro-oncogenic intracellular signaling pathways are involved in CHB- and CDH-driven hepatocarcinogenesis. Through the release of TGF-β and IL-10, M2 macrophages, MDSCs and tumor cells inhibit the antitumor functions of immune effector cells, promoting tumor immune escape. HBx upregulates Wnt/β-catenin signaling and promotes survivin protein synthesis, supporting tumor cell proliferation and preventing apoptosis. Synergistically, L-HDAg and HBx trigger the JNK/c-Jun and SRE/c-fos cascades, both of which are involved in cancer cell growth, proliferation and survival. The integration of HBV-DNA into the host genome and the overproduction of ROS, triggered by HBx, L-HDAg and S-HDAg, promote DNA damage and genomic instability. ROS also promote cancer cell survival, angiogenesis and invasiveness through upregulation of the NF-ĸB pathway, which is also stimulated by L-HDAg in a TNFα-dependent manner, and STAT-3 signaling, which is further activated by Th17 (via IL-22), pre-malignant cells and Kupffer cells (via IL-6). Image created with Biorender.com.
